cannabinoid biosynthesis

Organisms with evidence: Cannabis sativa
Source: PlantCyc 17.0

Identifier: PWY-5140
Pathway class: Terpenophenolic Biosynthesis
Expected taxonomic range: Cannabaceae
References: PMID 11248677, 15120113

Summary:
General Information: Cannabinoids are terpenophenolics found in Indian hemp (Cannabis sativa). They accumulate in considerable amounts in glandular trichomes of hemp. Several compounds of this class have been the subject of extensive studies due to their psychotomimetic effects in humans, in preparations such as marijuana and hashish. Amongst the reported effects of the drugs are: changes in mood and perception, increased appetite and tachycardia. The compound responsible for these activities is Δ9-tetrahydrocannabinol (THC). In addition to its psychoactivity, THC has been shown to act as an analgesic, appetite stimulant and antiemetic (for review, see ). Many cannabinoids are devoid of psychoactivity but sometimes possess notable pharmacological properties. For example, cannabidiol (CBD), a cannabinoid present in high amount in low-THC hemp varieties, has anti-convulsive, anti-inflammatory, anti-anxiety and antinausea properties. This pathway: The cannabinoid biosynthesis pathway remains a source of debate. Most cannabinoids are derived from the condensation product of olivetolate with geranylpyrophosphate. The exact route of synthesis of olivetolic acid remains to be confirmed. To date, two potential routes have been proposed: the first occurs through the action of a polyketide synthase, termed olivetolic acid synthase, catalyzing the condensation of n-hexanoyl-CoA with three molecules of malonyl-CoA to yield a tetraketide that would form olivetolic acid via a Claisen condensation reaction [PMID 15120113]. No such enzyme has yet been identified. Alternatively, a recent NMR study have supported the existence of route for olivetolic acid formation though the condensation of acetyl-CoA with five molecules of malonyl-CoA [PMID 11248677]. The next step in the pathway involves the prenylation of olivetolic acid with geranylpyrophosphate (GPP). A hemp enzyme (GPP:olivetolate geranyltransferase) has been identified that can perform this reaction. The product of the reaction is the central branch-point intermediate: cannabigerolate (CBGA). The same enzyme was also shown to be able to use nerylpyrophosphate instead of GPP as prenyl chain although it prefers GPP. Enzymes have been identified that can catalyze the cyclization of CBGA, each forming a different cannabinoid cyclization product. Each of these enzymes was shown to be able to use cannabinerolate instead of CBGA, leading to the same cyclization product as CBGA [PMID 9862135, 8663284]. The last step (decarboxylation) of this pathway occurs spontaneously in a non-enzymatic reaction during storage or smoking but is also found in vivo [PMID 6115009, 11043660].

Steps:
1. hexanoate + ATP + coenzyme A => hexanoyl-CoA + AMP + pyrophosphate (EC 6.2.1.2; RXN-14172)
   no enzyme is linked to this step in the database
2. hexanoyl-CoA + malonyl-CoA + H+ => 3,5-dioxodecanoyl-CoA + coenzyme A + CO2 (RXN-13662)
   enzyme: 3,5-dioxodecanoyl-CoA synthase [Cannabis sativa], encoded by OLS; evidence: PMID 22802619, 19454282. Note: The cDNA encoding a novel type III polyketide synthase (PKS) involved in the first steps of the cannabinoid biosynthesis was cloned from expanding leaves of Cannabis sativa. The PKS was named olivetol synthase (OLS) reflecting the final products OLS catalyzed, i.e. olivetol which is the decarboxylated form of olivetolate. Other by-products of OLS were tetraketide pyrone and triketide pyrone. When OLS works in the presence of the olivetolic acid cyclase (OAC) ( the main intermediate of the cannabinoid biosynthesis, i.e. olivetolate is produced. However, the by-products are always formed independent of the presence of OAC. The cDNA was expressed in E. coli and biochemically characterized with N-acetylcysteamine (NAC) substrate analogs and CoA substrates. The homodimeric OLS did not accept aromatic CoA esters and was shown to prefer hexanoyl-CoA over other CoA esters with aliphatic side chains. The catalytic triad residues, Cys164-His303-Asn336, catalyzing chain elongation and being specific for chalcone synthase (CHS) is also present in OLS but amino acid differences in the active sites of CHS and OLS indicate that OLS is a novel enzyme derived from CHS. The expression profile demonstrated that OLS is mostly expressed in Cannabis flowers and rapidly expanding leaves. OLS catalyzed the decarboxylative-aldol condensation leading to olivetol with the highest catalytic efficiency (kcat/Km 1013 s^-1 M^-1) exhibiting a Km of 56.9 uM (hexanoyl-CoA) and Kcat of 0.058 s^-1. The hydrolytic release of poly-β-keto triketide and tetraketide intermediates followed by the spontaneous lactonization to form tetraketide pyrone (kcat/Km 280 s^-1 M^-1; Km 63.1 uM and Kcat of 0.018 s^-1) and triketide pyrone (kcat/Km 811 s^-1 M^-1; Km 60.8 uM and Kcat of 0.049 s^-1) was carried out with a much lower catalytic efficiency.
3. 3,5-dioxodecanoyl-CoA + malonyl-CoA + H+ => 3,5,7-trioxododecanoyl-CoA + coenzyme A + CO2 (RXN-13663)
   enzyme: 3,5,7-trioxododecanoyl-CoA synthase [Cannabis sativa], encoded by OLS; evidence: PMID 22802619, 19454282. Note: The cDNA encoding a novel type III polyketide synthase (PKS) involved in the first steps of the cannabinoid biosynthesis was cloned from expanding leaves of Cannabis sativa. The PKS was named olivetol synthase (OLS) reflecting the final products OLS catalyzed, i.e. olivetol which is the decarboxylated form of olivetolate. Other by-products of OLS were tetraketide pyrone and triketide pyrone. When OLS works in the presence of the olivetolic acid cyclase (OAC) ( the main intermediate of the cannabinoid biosynthesis, i.e. olivetolate is produced. However, the by-products are always formed independent of the presence of OAC. The cDNA was expressed in E. coli and biochemically characterized with N-acetylcysteamine (NAC) substrate analogs and CoA substrates. The homodimeric OLS did not accept aromatic CoA esters and was shown to prefer hexanoyl-CoA over other CoA esters with aliphatic side chains. The catalytic triad residues, Cys164-His303-Asn336, catalyzing chain elongation and being specific for chalcone synthase (CHS) is also present in OLS but amino acid differences in the active sites of CHS and OLS indicate that OLS is a novel enzyme derived from CHS. The expression profile demonstrated that OLS is mostly expressed in Cannabis flowers and rapidly expanding leaves. OLS catalyzed the decarboxylative-aldol condensation leading to olivetol with the highest catalytic efficiency (kcat/Km 1013 s^-1 M^-1) exhibiting a Km of 56.9 uM (hexanoyl-CoA) and Kcat of 0.058 s^-1. The hydrolytic release of poly-β-keto triketide and tetraketide intermediates followed by the spontaneous lactonization to form tetraketide pyrone (kcat/Km 280 s^-1 M^-1; Km 63.1 uM and Kcat of 0.018 s^-1) and triketide pyrone (kcat/Km 811 s^-1 M^-1; Km 60.8 uM and Kcat of 0.049 s^-1) was carried out with a much lower catalytic efficiency.
4. 3,5,7-trioxododecanoyl-CoA => coenzyme A + olivetolate + H+ (EC 4.4.1.26; RXN-13612)
   no enzyme is linked to this step in the database
5. olivetolate + geranyl pyrophosphate => cannabigerolate + pyrophosphate (EC 2.5.1.102; RXN-7853)
   enzyme: GPP:olivetolate geranyltransferase [Cannabis sativa], gene not recorded; evidence: PMID 9607329. Note: Crude homogenates from hemp (Cannabis sativa) were analyzed for their ability to catalyze the condensation of olivetolic acid with geranylpyrophosphate (GPP). Those extracts were indeed shown to catalyze the aforementioned prenylation reaction to achieve the synthesis of cannabigerolic acid. The crude enzyme preparation was shown to be specific to olivetolic acid as it was not able to use olivetol. Additionally, it could use nerylpyrophosphate (NPP) instead of GPP, leading to the formation of cannabinerolic acid, also known to be a hemp constituent.
6. cannabigerolate + dioxygen => Δ9-tetrahydrocannabinolate + hydrogen peroxide (EC 1.21.3.7; RXN-7854)
   enzyme: THCA synthase [Cannabis sativa], encoded by THCA; evidence: PMID 15190053, 16024552. Note: A gene encoding a protein with tetrahydrocannabinolic acid (THCA) synthase activity was isolated from a cDNA pool generated using RNA from expanding leaves of Cannabis sativa. When the gene was heterologously expressed in insect cells, the protein, purified to homogeneity, was shown to covalently bind FAD in a 1:1 molar ratio. The binding site of FAD has been determined to be at His-114 in the consensus sequence for flavinylation (Arg110-Ser-Gly-Gly-His114). This enzyme belongs to FAD-dependent oxidases. The enzyme could also be successfully heterologously expressed in tobacco.
7. Δ9-tetrahydrocannabinolate + dioxygen => cannabinolate + H2O (RXN-23070; spontaneous)
8. cannabinolate + H+ => cannabinol + CO2 (RXN-23071; spontaneous)
9. H+ + Δ9-tetrahydrocannabinolate => Δ9-tetrahydrocannabinol + CO2 (RXN-7857; spontaneous)
   follows step 6
10. cannabigerolate + dioxygen => cannabidiolate + hydrogen peroxide (EC 1.21.3.8; RXN-7855)
   enzyme: CBDA synthase [Cannabis sativa], gene not recorded; inhibited by Hg2+; evidence: PMID 8663284. Note: A protein with cannabidiolic acid synthase activity was isolated from cytosolic fractions of rapidly expanding leaves of Cannabis sativa. The enzyme, which is sensitive to oxidation, was purified in the presence of mercaptoethanol. The monomeric enzyme has no requirements for cofactors, coenzymes or molecular oxygen. It was also shown to be able to use both cannabigerolate and cannabinerolate as substrates to catalyze the formation of cannabidiolate.
   follows step 5
11. H+ + cannabidiolate => cannabidiol + CO2 (RXN-7858; spontaneous)
12. cannabigerolate + an oxidized electron carrier => cannabichromenate + a reduced two electron carrier (EC 1.21.99; RXN-7856)
   enzyme: CBCA synthase [Cannabis sativa], gene not recorded; evidence: PMID 9862135. Note: A protein with cannabichromenic acid synthase activity was isolated from rapidly expanding leaves of Cannabis sativa. The enzyme is homodimeric and catalyze the cyclization of both cannabigerolate and cannabinerolate. It does not appear to have any requirements for cofactors, coenzymes or molecular oxygen.
   follows step 5
13. H+ + cannabichromenate => cannabichromene + CO2 (RXN-7859; spontaneous)

Genes (2): OLS, THCA
